Organism: Mus musculus
Assembly: Homodimer

Components:
- Pdgfd (Platelet-derived growth factor D, UniProt Q925I7), 2 copies

Evidence: biological system reconstruction evidence based on orthology evidence used in manual assertion (ECO:0005544)
References: PMID 15207811, PMID 16279938

Complex: Platelet-derived growth factor DD complex
Complex Portal accession: CPX-2915
Also called: PDGFD complex; PDGF-DD complex; PDGF-DD homodimer; Platelet-derived growth factor DD homodimer

D-chain of the platelet-derived growth factor (PDGF). Binds to and activates PDGF receptor alpha (PDGFRalpha, P26618) and beta (PDGFRbeta, P05622) subunits by inducing receptor dimerisation and tyrosine phosphorylation. Is a potent mitogen for cells of mesenchymal origin. Plays an essential role in the regulation of embryonic development, cell proliferation, cell migration, survival and chemotaxis. Plays an important role in wound healing. Induces macrophage recruitment, increased interstitial pressure, and blood vessel maturation during angiogenesis. Can initiate events that lead to a mesangial proliferative glomerulonephritis, including influx of monocytes and macrophages and production of extracellular matrix

Properties: Homodimer. Binds to PDGF receptor alpha and beta heterodimer (CPX-2916) and beta homodimer (CPX-2917). Assembled into disulphide-linked dimers in the endoplasmic reticulum as inactive precursors. Proteolytic processing is necessary for activation and biological function in the exocytic pathway.

Gene Ontology: platelet-derived growth factor receptor signaling pathway (GO:0048008); growth factor activity (GO:0008083); platelet-derived growth factor complex (GO:1990265); platelet-derived growth factor receptor binding (GO:0005161)